Pathway figure: Our working model in this study
Paper: TRIM37 Mediates Chemoresistance and Maintenance of Stemness in Pancreatic Cancer Cells via Ubiquitination of PTEN and Activation of the AKT–GSK-3β–β-Catenin Signaling Pathway. Shiyu Chen, et al. Front Oncol. 2020;10:554787. PMC7651862, F8
Possible Homo sapiens genes, matched automatically to the figure's text: TRIM37, PTEN, GSK3B, CTNNB1, LEF1, TCF4, CCND1, CD44, TWIST1, MMP7
Possible Mus musculus genes, matched automatically to the figure's text: Trim37, Pten, Gsk3b, Ctnnb1, Lef1, Tcf4, Ccnd1, Cd44, Twist1, Mmp7

Caption: Schematic diagram of our working model in this study.
